Biosynthesis of tylactone in Micromonospora chalcea subsp. izumensis

Organism: Micromonospora chalcea subsp. izumensis (NCBI taxon 2008351)
Biosynthetic class: PKS
Locus: MF033535.1
Annotation: completeness unknown, quality questionable.

Compounds
- tylactone: C23H38O5, 394.2719 Da; SMILES CC[C@@H]1C[C@H](C(=O)/C=C/C(=C/[C@H]([C@H](OC(=O)C[C@H]([C@H]([C@H]1O)C)O)CC)C)/C)C

Genes, in cluster order
- ARW71474.1: LacI transcriptional regulator. predicted role: regulatory
- ARW71475.1: beta-galactosidase
- ARW71476.1: transposase. predicted role: other
- ARW71477.1: integrase. predicted role: other
- ARW71478.1: transposase. predicted role: other
- juvA (ARW71479.1): ABC transporter. predicted role: transport
- juvB (ARW71480.1): type II thioesterase. predicted role: biosynthetic, additional; domain order Thioesterase
- juvC (ARW71481.1): cytochrome P450 hydroxylase. predicted role: biosynthetic, additional; domains p450
- juvD (ARW71482.1): cytochrome P450 epoxidase. predicted role: biosynthetic, additional; domains p450
- juvEI (ARW71483.1): type I PKS loading module, module 1, module 2. predicted role: biosynthetic; domain order PKS_KS(Hybrid-KS) - PKS_AT - ACP - PKS_KS(Modular-KS) - PKS_AT - PKS_DHt - PKS_KR - ACP - PKS_KS(Modular-KS) - PKS_AT - PKS_DH - PKS_KR - ACP - PKS_Docking_Cterm
- juvEII (ARW71484.1): type I PKS module 3. predicted role: biosynthetic; domain order PKS_Docking_Nterm - PKS_KS(Modular-KS) - PKS_AT - PKS_DH - PKS_KR - ACP - PKS_Docking_Cterm
- juvEIII (ARW71485.1): type I PKS module 4, module 5. predicted role: biosynthetic; domain order PKS_Docking_Nterm - PKS_KS(Modular-KS) - PKS_AT - PKS_KR - PKS_PP - PKS_KS(Modular-KS) - PKS_AT - PKS_DH - PKS_ER - PKS_KR - PKS_PP - PKS_Docking_Cterm
- juvEIV (ARW71486.1): type I PKS module 6. predicted role: biosynthetic; domain order PKS_Docking_Nterm - PKS_KS(Modular-KS) - PKS_AT - PKS_KR - PKS_PP - PKS_Docking_Cterm
- juvEV (ARW71487.1): type I PKS module 7. predicted role: biosynthetic; domain order PKS_KS(Modular-KS) - PKS_AT - PKS_KR - ACP - Thioesterase
- juvFI (ARW71488.1): isomerase. predicted role: biosynthetic, additional; domains p450
- juvFII (ARW71489.1): glycosyltransferase. predicted role: biosynthetic, additional; domains MGT
- juvFIII (ARW71490.1): N,N-dimethyltransferase. predicted role: biosynthetic, additional
- juvG (ARW71491.1): crotonyl-CoA carboxylase/reductase. predicted role: biosynthetic, additional; domain order PKS_ER
- juvH (ARW71492.1): transcriptional regulator
- juvI (ARW71493.1): regulatory protein
- juvJ (ARW71494.1): GTP-binding protein. predicted role: other
- juvFIV (ARW71495.1): aminotransferase. predicted role: biosynthetic, additional; domain order Aminotran_1_2
- juvFV (ARW71496.1): deaminase
- juvK (ARW71497.1): methyltransferase. predicted role: resistance
- ARW71498.1: nitroreductase
- ARW71499.1: hypothetical protein
- ARW71500.1: carbohydrate-binding protein
- ARW71501.1: methionine adenosyltransferase
- ARW71502.1: monooxygenase

References: PMID 28525276